A KEGG ortholog group

[Functional classification]
KEGG Orthology (KO) > Brite Hierarchies > Protein families: genetic information processing > Ribosome biogenesis
KEGG Orthology (KO) > Brite Hierarchies > RNA family > Non-coding RNAs
Ribosome biogenesis > Related small nucleolar RNAs > Box C/D snoRNAs > SnoRNAs act as guides for 2'-O-ribose methylation
Non-coding RNAs > Small nucleolar RNA

Name of this ortholog: small nucleolar RNA SNORD107
KEGG ortholog K27126
Symbol: SNORD107

[Genes in model organisms]
Homo sapiens (human): SNORD107
Mus musculus (house mouse): Snord107
Rattus norvegicus (rat): Snord107

[References]
Dieci G et al. Eukaryotic snoRNAs: a paradigm for gene expression flexibility. Genomics 94:83-8 (2009) PMID:19446021
